Type: synthetic organic

Targets:
- histone deacetylase 1 [HDAC1] (inhibitor, inhibition, non-selective; pIC50 7.3; human; PMID 20197387)
- histone deacetylase 10 [HDAC10] (inhibitor, inhibition, non-selective; pIC50 7.4; human; PMID 20197387)
- histone deacetylase 3 [HDAC3] (inhibitor, inhibition, non-selective; pIC50 7.4; human; PMID 20197387)
- histone deacetylase 5 [HDAC5] (inhibitor, inhibition, non-selective; pIC50 7.3; human; PMID 20197387)

Ligand: pracinostat